Regulon: YdcR regulon
Species: Pseudomonas stutzeri A1501
Database: RegPrecise 3
Regulator family: GntR/MocR
Regulator locus tag: PST_2731
Regulog: YdcR - Pseudomonadaceae
Regulator type: Transcription factor
Size: 2 genes in 1 operons
Method: comparative genomics reconstruction; positions are relative to the first gene's start codon

Regulated operons:
- COG0348-ydcR. Site: ATCTGATCCGTATTT-(9)-ATCTGAGTCTGTTAT at -97 (score 8.8). Genes: COG0348 (PST_2730): Polyferredoxin; ydcR (PST_2731): Transcriptional regulator, GntR family.
